Pathway figure: Principal component analysis (PCA) of growth and development indices and related genes in the liver tissue of Rana zhenhaiensis tadpoles after exposure to polypropylene (PP) and polystyrene (PS)
Paper: Effects of Exposure to Different Types of Microplastics on the Growth and Development of Rana zhenhaiensis Tadpoles. Shimin Xiao, et al. Toxics. 2025 Mar;13(3). PMC11945619, F6
Candidate Homo sapiens genes, from OCR of the figure and alias matching: GER, NOS3, ABCB11, ACHE, PRDX2, PKLR, SDHA, GPX4, PRDX3, SDHB, PARK7, GAPDH, PTGS2, IFNAR2, IKBKB, IKBIP, DGAT2, ACSF2, PPARD, HSD17B4, FABP4, FAM120C, ACLY, SCP2, APOB, ACOXL, ACACB, BAG6, SLC39A9, PYCARD, ZNRF2, CASP7, BNIP2, DEPTOR, PIK3R2, TRIM39, CASP3

Caption: Principal component analysis (PCA) of growth and development indices and related genes in the liver tissue of Rana zhenhaiensis tadpoles after exposure to polypropylene (PP) and polystyrene (PS). Panel (a) displays oxidative stress (OS)-, liver injury (LI)-, glycolysis (EMP)-, and tricarboxylic acid cycle (TCA)-related genes alongside growth and development indicators. Panel (b) shows amino acid metabolism (AAM) and lipid metabolism (LM) genes, as well as growth and development indicators. Panel (c) includes genes from the JAK/STAT, TLR, NF-κB, and MAPK signaling pathways along with growth and development indicators. Panel (d) illustrates the PIK-AKT-MTOR signaling pathway and apoptosis (PCD) in relation to growth and development indicators. The horizontal axis represents the first principal component (PC1), while the vertical axis represents the second principal component (PC2). Growth indicators include body weight, body length, hind limb length, and cumulative metamorphosis rate (indicated by green labels). Black tags denote different genes, and blue arrows indicate the contributions and directions of various original variables
